# PPP1R3A
Organism: Homo sapiens
Modification: dephosphorylation
Protein name: Protein phosphatase 1 regulatory subunit 3A

Substrates and sites (the sources may list a subunit or partner of the modifying enzyme):
PPP1R3A: Ser65 [HPRD; PMID 2558013]